Pathway figure: Cap-dependent and elongation translational control by GNRH
Paper: Translational Control of Gene Expression in the Gonadotrope. Taeshin Kim, et al. Mol Cell Endocrinol. ;385(0):78-87. PMC4009948, F1
Candidate Homo sapiens genes, from OCR of the figure and alias matching: MTOR, EEF2K, EEF2, EIF4E, EGR1, FSHB, LHB, ELK1, SRF

Caption: Cap-dependent and elongation translational control by GNRH. Activated GNRH receptor leads to a rapid activation of the mTOR and ERK signaling cascades. mTOR reduces 4E binding protein (4EBP) activity by inhibitory phosphorylation, releasing the 5’ cap-binding protein EIF4E. EIF4E is also positively regulated by phosphorylation through the ERK/MNK1 pathway. Binding of EIF4 to the 5’ cap structure stimulates formation of the initiation complex and promotes ribosome binding and translation initiation. Translation elongation is also affected by mTOR through activating phosphorylation of the p70 ribosomal subunit S6 kinase (S6K) and by inhibitory phosphorylation of the Eukaryotic Elongation Factor 2 Kinase (EEF2K), a suppressor of Elongation Factor 2 (EEF2). Thus GNRH receptor promotes translation initiation and elongation through a combination of activating and inhibitory phosphorylation events that modulate exposure of mRNA to translational machinery through initiation and that modulate translation efficiency through regulation of elongation.
